MNXR174642: Mg2+-ATPase

Reaction: H(+) [side 1] + PE(20:2(11Z,14Z)/18:2(9Z,12Z)) [side 2] + ADP [side 1] + phosphate [side 1] = PE(20:2(11Z,14Z)/18:2(9Z,12Z)) [side 1] + ATP [side 1] + H2O [side 1]
Mass and charge balanced. Transport between compartments.
Compounds:
- H(+) (MNXM1; mnx:PROTON), H, charge 1, SMILES [H+]
- PE(20:2(11Z,14Z)/18:2(9Z,12Z)) (MNXM32611; chebi:170631), C43H78NO8P, charge 0, SMILES CCCCC/C=C\C/C=C\CCCCCCCCCC(=O)OC[C@H](COP(=O)(O)OCCN)OC(=O)CCCCCCC/C=C\C/C=C\CCCCC
- ADP (MNXM40333; chebi:456216), C10H12N5O10P2, charge -3, SMILES NC1=NC=NC2=C1N=CN2[C@@H]1O[C@H](COP(=O)([O-])OP(=O)([O-])[O-])[C@@H](O)[C@H]1O
- phosphate (MNXM9; chebi:43474), HO4P, charge -2, SMILES [H]OP(=O)([O-])[O-]
- ATP (MNXM3; chebi:30616), C10H12N5O13P3, charge -4, SMILES NC1=NC=NC2=C1N=CN2[C@@H]1O[C@H](COP(=O)([O-])OP(=O)([O-])OP(=O)([O-])[O-])[C@@H](O)[C@H]1O
- H2O (WATER; mnx:WATER), H2O, charge 0, SMILES [H]O[H]
EC numbers: 3.6.3.1 (Transferred entry: 7.6.2.1)

The same reaction in each source database:
- ModelSEED rxn18315 (Mg2+-ATPase; 3.6.3.1-RXN.ce.metaexp.CPD-8387_CPD-8387; ATP phosphohydrolase (phospholipid-flipping); aminophospholipid-transporting ATPase; flippase; phospholipid-translocating ATPase): H2O [inside] + ATP [inside] + 1-(11Z,14Z-eicosadienoyl)-2-(9Z,12Z-octadecadienoyl)-sn-glycero-3-phosphoethanolamine [inside] = ADP [inside] + Phosphate [inside] + H+ [inside] + 1-(11Z,14Z-eicosadienoyl)-2-(9Z,12Z-octadecadienoyl)-sn-glycero-3-phosphoethanolamine [outside]
